Sap18: innate immunity interactions
Curated in InnateDB. Organism: Mus musculus.

- Hmga1 interacts with Sap18 (physical association). two hybrid, PMID 14611647
- Sap18 interacts with Pias1 (physical association). two hybrid, PMID 14611647
- Sap18 interacts with Sufu (physical association). two hybrid, PMID 14611647; anti tag coimmunoprecipitation, epithelial cell, cervical cancer cell line, PMID 14611647